Pathway figure: Ghrelin receptor controls obesity by fat burning
Paper: Ghrelin receptor controls obesity by fat burning. Yuxiang Sun. Oncotarget. 2015 Mar 30;6(9):6470-6471. PMC4466627, Figure 1
Text mining of the figure suggests these Homo sapiens genes: GHSR, UCP1, MT-CO2

Caption: GHS-R may regulate thermogenesis in BAT via the following signaling pathways: 1) Ablation of GHS-R stimulates SNS-mediated NE release, which in turn induces β3-AR expression, subsequently activating thermogenic signaling cascades in BAT. This involves activation of thermogenic signaling pathway PKA-CREB-UCP1 and lipolytic pathway PKA-HSL-UCP1. 2) Ablation of GHS-R enhances increases DNA and protein synthesis of mitochondria, thus increasing mitochondrial biogenesis. 3) Ablation of GHS-R augments mitochondrial dynamics, enhancing both mitochondrial fission and fusion; this restores mitochondrial architecture and improves mitochondrial homeostasis. Collectively, GHS-R ablation increases thermogenesis in BAT by activating thermogenic signaling, increasing mitochondrial biogenesis, and enhancing mitochondrial dynamics. (Modified from Aging 6:1019).
